CDP-diacylglycerol biosynthesis in Brucella abortus (strain 2308)

Class: Phospholipid metabolism

Sub-pathway: CDP-diacylglycerol from sn-glycerol 3-phosphate
Step 3 of 3: Phosphatidate cytidylyltransferase, gene cdsA (BAB1_1179), UniProt Q2YRP9, EC 2.7.7.41
  a 1,2-diacyl-sn-glycero-3-phosphate + CTP + H(+) => a CDP-1,2-diacyl-sn-glycerol + diphosphate [RHEA:16229]
  Location: Cell inner membrane; Multi-pass membrane protein
  Evidence for the pathway: by similarity
